A biochemical reaction

[Equation]
Indolepyruvate + NADPH + H+ + Oxygen <=> Indole-3-acetate + NADP+ + H2O + CO2

[Compounds]
H2O (C00001, H2O)
NADPH (C00005, C21H30N7O17P3)
NADP+ (C00006, C21H29N7O17P3)
Oxygen (C00007, O2)
CO2 (C00011, CO2)
H+ (C00080, H)
Indolepyruvate (C00331, C11H9NO3)
Indole-3-acetate (C00954, C10H9NO2)

[Substrate-product pairs]
NADPH / NADP+ (RC00001)
Indolepyruvate / Indole-3-acetate (RC00866)

[Pathways]
Tryptophan metabolism (map00380)
Metabolic pathways (map01100)

Name of this reaction: indole-3-pyruvate,NADPH:oxygen oxidoreductase (1-hydroxylating, decarboxylating)
KEGG reaction R10181

[Enzymes]
indole-3-pyruvate monooxygenase (EC 1.14.13.168)

[Orthologs]
indole-3-pyruvate monooxygenase (YUCCA, K11816): Arabidopsis YUC9, YUC3, YUC11, YUC10, YUC7, YUC2, YUC8, YUC1, YUC4, YUC6, YUC5

[Cross-references]
RHEA: 34334
